# gpa2

Organism: Schizosaccharomyces pombe
Source: Gene Ontology annotations (PomBase)

Activated targets (1):
- cyr1 (SPBC19C7.03), adenylate cyclase: target of adenylate cyclase activator activity, direct assay, PMID 15831585; target of adenylate cyclase activator activity, direct assay, PMID 15925945; target of adenylate cyclase activator activity, mutant phenotype, PMID 20139237

Regulator gene: SPAC23H3.13c, heterotrimeric G protein alpha-2 subunit Gpa2
